MNXR142970: Ferroxamine exchange

Reaction: Ferroxamine C25H46FeN6O8 [side 1] = Ferroxamine C25H46FeN6O8 [side 2]
Mass and charge balanced. Transport between compartments.
Compounds:
- Ferroxamine C25H46FeN6O8 (MNXM164771; biggM:ferxa)

The same reaction in each source database:
- BiGG EX_ferxa_e (Ferroxamine exchange): Ferroxamine C25H46FeN6O8 [model boundary] = Ferroxamine C25H46FeN6O8 [extracellular]
